Organism: Escherichia coli K-12 MG1655
EC: 2.7.1.71
Location: Cytoplasm (Probable)
General function: Involved in shikimate kinase activity
Specific function: Catalyzes the specific phosphorylation of the 3-hydroxyl group of shikimic acid using ATP as a cosubstrate

Pathways
Metabolic pathways (eco01100); Phenylalanine, tyrosine and tryptophan biosynthesis (ec00400)

Metabolites
Adenosine triphosphate; ADP; Hydrogen ion; Shikimate 3-phosphate; Shikimic acid

Gene Ontology
Function: adenyl nucleotide binding; adenyl ribonucleotide binding; ATP binding; binding; catalytic activity; kinase activity; nucleoside binding; purine nucleoside binding; shikimate kinase activity; transferase activity; transferase activity, transferring phosphorus-containing groups

References
PMID 9278503, PMID 3001029, PMID 7612934, PMID 16738553, PMID 9298646, PMID 1630320, PMID 1309529, PMID 7603433, PMID 12001235, PMID 7883721, PMID 9600841

Protein: Shikimate kinase 1 (aroK, b3390, UniProt P0A6D7); also called SK 1, Shikimate kinase I, SKI